EC 1.14.13.n6: hexahomomethionine N-hydroxylase

Reaction catalysed:
- hexahomomethionine + 2 O2 + 2 NADPH + 2 H(+) = 9-methylthiononanaldoxime + 3 H2O + CO2 + NADP(+)
- pentahomomethionine + 2 O2 + 2 NADPH + 2 H(+) = 8-methylthiooctanaldoxime + 3 H2O + CO2 + NADP(+)
Class: Oxidoreductases (EC 1.-.-.-) > Acting on paired donors, with incorporation or reduction of molecular oxygen. The oxygen incorporated need not be derived from O2 (EC 1.14.-.-) > With NADH or NADPH as one donor, and incorporation of one atom of oxygen (EC 1.14.13.-)
